Parkinson’s disease (PD) and cytosolic DNA sensors
Cytosolic DNA sensors in neurodegenerative diseases: from physiological defenders to pathological culprits. Jiatian Xie, et al. EMBO Mol Med. 2024 Apr;16(4):678-699. PMC11018843, F3

In PD, mitophagy dysfunction due to abnormal PINK1 or parkin expression results in mtDNA damage and leakage to the cytoplasm. Misfolded α-synuclein leads to cytosolic DNA accumulation by damaging mitochondria and directly binding with DNA. The response to cytosolic DNA in PD primarily involves activation of the cGAS-STING pathway and IFN-I production. However, there is ongoing debate regarding whether IFN-I is beneficial or detrimental to PD.

Candidate Homo sapiens genes, from OCR of the figure and alias matching: PINK1, TOMM40, CGAS, TBK1, IRF3, AIM2, IFI16, IFNAR1
